Poly C
Rattus norvegicus, Comparative Toxicogenomics Database, MeSH D011066

Poly C results in increased expression of mRNA:
- Gria1, Grin2a, Grin2c (PMID 19660546)

Poly C results in increased expression of protein:
- Il1b (PMID 19660546)

Interactions in context:
- Minocycline inhibits the reaction [Poly C results in increased expression of GRIA1 mRNA] (PMID 19660546)
- Minocycline inhibits the reaction [Poly C results in increased expression of GRIN2A mRNA] (PMID 19660546)
- Minocycline inhibits the reaction [Poly C results in increased expression of GRIN2C mRNA] (PMID 19660546)
